Organism: Homo sapiens

Regulation collected from pathway and interaction resources:
SOX2 (Transcription factor SOX-2) induces transcription of [this gene product] [TransmiR; PMID 25156079]

Target: hsa-miR-942-3p
Identifier: MIMAT0026734